MNXR131761: dipeptidyl-peptidase IV

Reaction: Asp-Pro-4-Nitroanilide (MNXM167137) + H2O (WATER) = 4-nitroaniline (MNXM2087) + Asp-Pro (MNXM727262)
Not balanced or not checked.
Compounds:
- Asp-Pro-4-Nitroanilide (MNXM167137; sabiorkM:28389)
- H2O (WATER; mnx:WATER), H2O, charge 0, SMILES [H]O[H]
- 4-nitroaniline (MNXM2087; chebi:17064), C6H6N2O2, charge 0, SMILES NC1=CC=C([N+](=O)[O-])C=C1
- Asp-Pro (MNXM727262; sabiorkM:28388), C9H14N2O5, charge 0, SMILES NC(CC(=O)O)C(=O)N1CCCC1C(=O)O
EC numbers: 3.4.14.5 (dipeptidyl-peptidase IV)

The same reaction in each source database:
- SABIO-RK 13114: H2O + Asp-Pro-4-Nitroanilide = 4-Nitroaniline + Asp-Pro
